Pathway figure: Activation of the NFKB/MAPK signaling pathway by saponins regulates the expression of a series of immune-related cytokines, NO, surface-stimulating factors, and mRNAs and/or proteins of the cell cycle
Paper: Potential Immunoregulatory Mechanism of Plant Saponins: A Review. Liuhong Shen, et al. Molecules. 2024 Jan;29(1). PMC10780299, F4
Text mining of the figure suggests these Homo sapiens genes: IK, MYD88, SRF, ATF2, IL2

Caption: Activation of the NF-κB/MAPK signaling pathway by saponins regulates the expression of a series of immune-related cytokines, NO, surface-stimulating factors, and mRNAs and/or proteins of the cell cycle. (The figure was created using BioRender)
